# choline kinase
KEGG ortholog K00866
Symbol: CKI1
EC: 2.7.1.32

Reactions catalysed
* ATP + Choline <=> ADP + Choline phosphate (R01021)

Pathways
* Glycerophospholipid metabolism (map00564)
* Metabolic pathways (map01100)

Modules
* Phosphatidylcholine (PC) biosynthesis, choline => PC (M00090)

Functional classification
* Enzymes > 2. Transferases > 2.7  Transferring phosphorus-containing groups > 2.7.1  Phosphotransferases with an alcohol group as acceptor > 2.7.1.32  choline kinase

Genes in model organisms
* Saccharomyces cerevisiae (budding yeast): CKI1
* Schizosaccharomyces pombe (fission yeast): eki1

Cross-references
* COG: COG0510
* GO: 0004103

References
* Hosaka K et al. Cloning and characterization of the yeast CKI gene encoding choline kinase and its expression in Escherichia coli. J Biol Chem 264:2053-9 (1989) PMID:2536698
* Kim KH et al. Expression, purification, and characterization of choline kinase, product of the CKI gene from Saccharomyces cerevisiae. J Biol Chem 273:6844-52 (1998) PMID:9506987
